SSBP3 (single stranded DNA binding protein 3)
Homo sapiens, PhosphoSitePlus regulatory sites

Protein type: Cell cycle regulation; DNA-binding; Transcription regulation
UniProt: Q9BWW4

Modified sites with a known effect (2):
- Y23 phosphorylation: AREKLALyVYEYLLH | function: activity, induced; intracellular localization | process: transcription, induced | PMID 18080319
- Y25 phosphorylation: EKLALYVyEYLLHVG | function: activity, induced; intracellular localization | process: transcription, induced | PMID 18080319
